(R)-pantothenate biosynthesis in Campylobacter concisus (strain 13826)

Class: Cofactor biosynthesis

Sub-pathway: (R)-pantoate from 3-methyl-2-oxobutanoate
Step 1 of 2: 3-methyl-2-oxobutanoate hydroxymethyltransferase, gene panB (Ccon26_13760), UniProt A7ZEL6, EC 2.1.2.11
  (6R)-5,10-methylene-5,6,7,8-tetrahydrofolate + 3-methyl-2-oxobutanoate + H2O = 2-dehydropantoate + (6S)-5,6,7,8-tetrahydrofolate [RHEA:11824]
  Cofactors: Mg(2+)
  Location: Cytoplasm
  Function: Catalyzes the reversible reaction in which hydroxymethyl group from 5,10-methylenetetrahydrofolate is transferred onto alpha-ketoisovalerate to form ketopantoate.
  Evidence for the pathway: by sequence model

Sub-pathway: beta-alanine from L-aspartate
Step 1 of 1: Aspartate 1-decarboxylase, gene panD (Ccon26_18490), UniProt A7ZFX6, EC 4.1.1.11
  L-aspartate + H(+) = beta-alanine + CO2 [RHEA:19497]
  Cofactors: pyruvate
  Location: Cytoplasm
  Evidence for the pathway: by sequence model

Sub-pathway: (R)-pantothenate from (R)-pantoate and beta-alanine
Step 1 of 1: Pantothenate synthetase, gene panC (Ccon26_11720), UniProt A7ZE20, EC 6.3.2.1
  (R)-pantoate + beta-alanine + ATP = (R)-pantothenate + AMP + diphosphate + H(+) [RHEA:10912]
  Location: Cytoplasm
  Evidence for the pathway: by sequence model
